pentose phosphate pathway (non-oxidative branch) I

Source: MetaCyc pathway diagram

Identifier: NONOXIPENT-PWY

Processes:
1. D-ribose 5-phosphate <=> D-ribulose 5-phosphate
   catalysed by: RpiA (inhibited by AMP, aldehydo-D-arabinose 5-phosphate); RpiB (inhibited by iodoacetate); RpiA
2. D-ribulose 5-phosphate <=> D-xylulose 5-phosphate
   catalysed by: Rpe
3. D-ribose 5-phosphate + D-xylulose 5-phosphate <=> D-sedoheptulose 7-phosphate + D-glyceraldehyde 3-phosphate
   catalysed by: TktA; TktA (needs or is activated by Mg2+, thiamine diphosphate, Mn2+) (inhibited by aldehydo-D-arabinose 5-phosphate, 2'-methoxythiamine pyrophosphate); TktB
4. D-glyceraldehyde 3-phosphate + D-sedoheptulose 7-phosphate <=> F6P + D-erythrose 4-phosphate
   catalysed by: TalB (inhibited by aldehydo-D-arabinose 5-phosphate, phosphate, L-glyceraldehyde, tris)
5. D-xylulose 5-phosphate + D-erythrose 4-phosphate <=> F6P + D-glyceraldehyde 3-phosphate
   catalysed by: TktA; TktB; TktA (needs or is activated by Mn2+, thiamine diphosphate) (inhibited by superoxide)
